TRAPPC12 (tetratricopeptide repeat domain 15)
Signalling relations curated in SPIKE. Organism: Homo sapiens.

Interacts with: TECPR1 (IP) [PMID 20562859]